Strbp (MGI:MGI:104626)
GO-CAM causal activity model. Organism: Mus musculus.

Annotated activities:
- Strbp has double-stranded RNA binding [direct assay: PMID 7744952]
- Strbp has microtubule binding [direct assay: PMID 9674995]
- Strbp acts causally upstream of or within cell motility (occurs in sperm) [mutant phenotype: PMID 11336498]
- Strbp acts causally upstream of or within spermatid development (occurs in spermatid) [mutant phenotype: PMID 11336498]
- Strbp acts causally upstream of or within mechanosensory behavior [mutant phenotype: PMID 11336498]
- Strbp has not DNA binding [direct assay: PMID 7744952]
- Strbp has single-stranded RNA binding [direct assay: PMID 7744952]
- Strbp has tubulin binding [direct assay: PMID 9674995]
Other statements:
- Strbp (located in manchette) [direct assay: PMID 9674995]
- Strbp (located in microtubule cytoskeleton) [direct assay: PMID 7744952]